HSFA7/ HSFA6B-regulatory network-induced by drought and ABA.

Organism: Oryza sativa
Source: Plant Reactome R-OSA-9623703

Many transcription factors act as a modulator of plant response to abiotic stress. This is a small regulatory network of genes that are induced in response to drought. Zhang et al. 2012 (PMID: 22662107) have reported that the heat stress transcription factor A7 (HSFA7 or HSFA6B in UniProt), encoded by LOC_Os01g39020 / Os01g0571300 shows increased activity during drought and acts as a regulator of 35 genes (shown in the network). These genes were identified as direct targets of HSFA7 through gene network analysis and share the similar cis elements, ABRE, necessary for HSF binding as part of the ABA-dependent drought response pathway.
References, PMID: 22662107

Parent pathway: Response to Drought
Child pathways:
- Abscisic acid (ABA) mediated signaling

Steps (the source gives no order; links and order are inferred where one step's product is used by another):

1. Transcription of HSFA7 in response to drought
Inputs: HSFA7 (Os01g0571300) gene (LOC4326351)
Outputs: HSFA7 (Os01g0571300) transcript (Os01T0571300) (RNA)
Location: nucleoplasm
References, PMID: 22662107
Next: step 2

2. synthesis and localization of HSFA7 transcription factor
Inputs: HSFA7 (Os01g0571300) transcript (Os01T0571300) (RNA)
Outputs: TF-HSFA7 (HSFA6b)
Location: nucleoplasm
Next: step 3

3. Transcription of UGT76C1 gene in response to drought
Inputs: UGT76C1 (Os01g0805400) gene (LOC4327545)
Outputs: UGT76C1 (Os01g0805400) transcript (Os01T0805400) (RNA)
Location: nucleoplasm
Activators (+): TF-HSFA7 (HSFA6b)
Heat stress transcription factor A7 (HSFA7 or HSFA6B in UniProt), encoded by Os01g0571300 acts as a regulator of 35 genes including this gene. These genes were identified as direct targets of HSFA7 through gene network analysis and share the saimilar cis elements, ABRE, necessary for HSF binding as part of the ABA-dependent drought response pathway.
References, PMID: 22662107

4. Transcription of AMT in response to drought
Inputs: AMT (Os06g0134800) gene (LOC4340033)
Outputs: AMT (Os06g0134800) transcript (Os06T0134800) (RNA)
Location: nucleoplasm
Heat stress transcription factor A7 (HSFA7 or HSFA6B in UniProt), encoded by Os01g0571300 acts as a regulator of 35 genes including this gene. These genes were identified as direct targets of HSFA7 through gene network analysis and share the saimilar cis elements, ABRE, necessary for HSF binding as part of the ABA-dependent drought response pathway.
References, PMID: 22662107

5. Transcription of CBS (Os03g0674300) in response to drought
Inputs: CBS (Os03g0674300) gene (LOC4333703)
Outputs: CBS (Os03g0674300) transcript (Os03T0674300) (RNA)
Location: nucleoplasm
Heat stress transcription factor A7 (HSFA7 or HSFA6B in UniProt), encoded by Os01g0571300 acts as a regulator of 35 genes including this gene. These genes were identified as direct targets of HSFA7 through gene network analysis and share the saimilar cis elements, ABRE, necessary for HSF binding as part of the ABA-dependent drought response pathway.
References, PMID: 22662107

6. Transcription of CBS (Os01g0633400) in response to drought
Inputs: CBS (Os01g0633400) gene (LOC4326596)
Outputs: CBS (Os01g0633400) transcript (Os01T0633400) (RNA)
Location: nucleoplasm
Heat stress transcription factor A7 (HSFA7 or HSFA6B in UniProt), encoded by Os01g0571300 acts as a regulator of 35 genes including this gene. These genes were identified as direct targets of HSFA7 through gene network analysis and share the saimilar cis elements, ABRE, necessary for HSF binding as part of the ABA-dependent drought response pathway.
References, PMID: 22662107

7. Transcription of CBS (Os02g0158900) in response to drought
Inputs: CBS (Os02g0158900) gene (LOC4328369)
Outputs: CBS (Os02g0158900) transcript (Os02T0158900) (RNA)
Location: nucleoplasm
Heat stress transcription factor A7 (HSFA7 or HSFA6B in UniProt), encoded by Os01g0571300 acts as a regulator of 35 genes including this gene. These genes were identified as direct targets of HSFA7 through gene network analysis and share the saimilar cis elements, ABRE, necessary for HSF binding as part of the ABA-dependent drought response pathway.
References, PMID: 22662107

8. Transcription of DUF1264 (Os01g0728700) in response to drought
Inputs: DUF1264 (Os01g0728700) gene (LOC4323923)
Outputs: DUF1264 (Os01g0728700) transcript (Os01T0728700) (RNA)
Location: nucleoplasm
Heat stress transcription factor A7 (HSFA7 or HSFA6B in UniProt), encoded by Os01g0571300 acts as a regulator of 35 genes including this gene. These genes were identified as direct targets of HSFA7 through gene network analysis and share the saimilar cis elements, ABRE, necessary for HSF binding as part of the ABA-dependent drought response pathway.
References, PMID: 22662107

9. Transcription of Dehydrin (Os11g0451700) in response to drought
Inputs: Dehydrin (Os11g0451700) gene (LOC4350448)
Outputs: Dehydrin (Os11g0451700) transcript (Os11T0451700) (RNA)
Location: nucleoplasm
Heat stress transcription factor A7 (HSFA7 or HSFA6B in UniProt), encoded by Os01g0571300 acts as a regulator of 35 genes including this gene. These genes were identified as direct targets of HSFA7 through gene network analysis and share the saimilar cis elements, ABRE, necessary for HSF binding as part of the ABA-dependent drought response pathway.
References, PMID: 22662107

10. Transcription of Dehydrin (Os11g0454000) in response to drought
Inputs: Dehydrin (Os11g0454000) gene (LOC4350452)
Outputs: Dehydrin (Os11g0454000) transcript (Os11T0454000) (RNA)
Location: nucleoplasm
Heat stress transcription factor A7 (HSFA7 or HSFA6B in UniProt), encoded by Os01g0571300 acts as a regulator of 35 genes including this gene. These genes were identified as direct targets of HSFA7 through gene network analysis and share the saimilar cis elements, ABRE, necessary for HSF binding as part of the ABA-dependent drought response pathway.
References, PMID: 22662107

11. Transcription of Dehydrogenase/reductase in response to drought
Inputs: Dehydrogenase 1 (Os04g0390700) gene (LOC4335678)
Outputs: Dehydrogenase 1 (Os04T0390700) transcript (RNA)
Location: nucleoplasm
Heat stress transcription factor A7 (HSFA7 or HSFA6B in UniProt), encoded by Os01g0571300 acts as a regulator of 35 genes including this gene. These genes were identified as direct targets of HSFA7 through gene network analysis and share the saimilar cis elements, ABRE, necessary for HSF binding as part of the ABA-dependent drought response pathway.
References, PMID: 22662107

12. Transcription of EF hand family protein coding gene in response to drought
Inputs: EF hand family protein (Os10g0177200) gene (LOC4348196)
Outputs: EF hand family (Os10g0177200) transcript (Os10T0177200) (RNA)
Location: nucleoplasm
Heat stress transcription factor A7 (HSFA7 or HSFA6B in UniProt), encoded by Os01g0571300 acts as a regulator of 35 genes including this gene. These genes were identified as direct targets of HSFA7 through gene network analysis and share the saimilar cis elements, ABRE, necessary for HSF binding as part of the ABA-dependent drought response pathway.
References, PMID: 22662107

13. Transcription of ERF1 gene in response to drought
Inputs: ERF1 (Os05g0373900) gene (LOC4338603)
Outputs: ERF1(Os05g0373900) transcript (Os05T0373900) (RNA)
Location: nucleoplasm
Heat stress transcription factor A7 (HSFA7 or HSFA6B in UniProt), encoded by Os01g0571300 acts as a regulator of 35 genes including this gene. These genes were identified as direct targets of HSFA7 through gene network analysis and share the saimilar cis elements, ABRE, necessary for HSF binding as part of the ABA-dependent drought response pathway.
References, PMID: 22662107

14. Transcription of HVA22 gene in response to drought
Inputs: HVA22 (Os08g0467500) gene (LOC4345793)
Outputs: HVA22(Os08g0467500) transcript (Os08T0467500) (RNA)
Location: nucleoplasm
Heat stress transcription factor A7 (HSFA7 or HSFA6B in UniProt), encoded by Os01g0571300 acts as a regulator of 35 genes including this gene. These genes were identified as direct targets of HSFA7 through gene network analysis and share the saimilar cis elements, ABRE, necessary for HSF binding as part of the ABA-dependent drought response pathway.
References, PMID: 22662107

15. Transcription of LEA (Os01g0225600) in response to drought
Inputs: LEA 1 (Os01g0225600) gene (LOC4326740)
Outputs: LEA 1 (Os01g0225600) transcript (Os01T0225600) (RNA)
Location: nucleoplasm
Heat stress transcription factor A7 (HSFA7 or HSFA6B in UniProt), encoded by Os01g0571300 acts as a regulator of 35 genes including this gene. These genes were identified as direct targets of HSFA7 through gene network analysis and share the saimilar cis elements, ABRE, necessary for HSF binding as part of the ABA-dependent drought response pathway.
References, PMID: 22662107

16. Transcription of LEA (Os04g0610600) in response to drought
Inputs: LEA 2 (Os04g0610600) gene (LOC4336949)
Outputs: LEA 2 (Os04g0610600) transcript (Os04T0610600) (RNA)
Location: nucleoplasm
Heat stress transcription factor A7 (HSFA7 or HSFA6B in UniProt), encoded by Os01g0571300 acts as a regulator of 35 genes including this gene. These genes were identified as direct targets of HSFA7 through gene network analysis and share the saimilar cis elements, ABRE, necessary for HSF binding as part of the ABA-dependent drought response pathway.
References, PMID: 22662107

17. Transcription of LEA (Os06g0110200) in response to drought
Inputs: LEA 3 (Os06g0110200) gene (LOC4339887)
Outputs: LEA 3 (Os06g0110200) transcript (Os06T0110200) (RNA)
Location: nucleoplasm
Heat stress transcription factor A7 (HSFA7 or HSFA6B in UniProt), encoded by Os01g0571300 acts as a regulator of 35 genes including this gene. These genes were identified as direct targets of HSFA7 through gene network analysis and share the saimilar cis elements, ABRE, necessary for HSF binding as part of the ABA-dependent drought response pathway.
References, PMID: 22662107

18. Transcription of LEA (Os06g0324400) in response to drought
Inputs: LEA 4 (Os06g0324400) gene (LOC4340902)
Outputs: LEA 4 (Os06g0324400) transcript (Os06T0324400) (RNA)
Location: nucleoplasm
Heat stress transcription factor A7 (HSFA7 or HSFA6B in UniProt), encoded by Os01g0571300 acts as a regulator of 35 genes including this gene. These genes were identified as direct targets of HSFA7 through gene network analysis and share the saimilar cis elements, ABRE, necessary for HSF binding as part of the ABA-dependent drought response pathway.
References, PMID: 22662107

19. Transcription of LEA (Os06g0341300) in response to drought
Inputs: LEA 5 (Os06g0341300) gene (LOC4340952)
Outputs: LEA 5 (Os06g0341300) transcript (Os06T0341300) (RNA)
Location: nucleoplasm
Heat stress transcription factor A7 (HSFA7 or HSFA6B in UniProt), encoded by Os01g0571300 acts as a regulator of 35 genes including this gene. These genes were identified as direct targets of HSFA7 through gene network analysis and share the saimilar cis elements, ABRE, necessary for HSF binding as part of the ABA-dependent drought response pathway.
References, PMID: 22662107

20. Transcription of Os02g0140800 gene in response to drought
Inputs: Os02g0140800 gene (LOC4328263)
Outputs: Os02g0140800 transcript (RNA)
Location: nucleoplasm
Heat stress transcription factor A7 (HSFA7 or HSFA6B in UniProt), encoded by Os01g0571300 acts as a regulator of 35 genes including this gene. These genes were identified as direct targets of HSFA7 through gene network analysis and share the saimilar cis elements, ABRE, necessary for HSF binding as part of the ABA-dependent drought response pathway.
References, PMID: 22662107

21. Transcription of Os02g0463401 gene in response to drought
Inputs: Os02g0463401 gene (LOC_Os02g26470)
Outputs: Os02g0463401 transcript (RNA)
Location: nucleoplasm
Heat stress transcription factor A7 (HSFA7 or HSFA6B in UniProt), encoded by Os01g0571300 acts as a regulator of 35 genes including this gene. These genes were identified as direct targets of HSFA7 through gene network analysis and share the saimilar cis elements, ABRE, necessary for HSF binding as part of the ABA-dependent drought response pathway.
References, PMID: 22662107

22. Transcription of Os03g0334300 gene in response to drought
Inputs: Os03g0334300 gene (LOC107277999)
Outputs: Os03g0334300 transcript (LOC_Os03g21650) (RNA)
Location: nucleoplasm
Heat stress transcription factor A7 (HSFA7 or HSFA6B in UniProt), encoded by Os01g0571300 acts as a regulator of 35 genes including this gene. These genes were identified as direct targets of HSFA7 through gene network analysis and share the saimilar cis elements, ABRE, necessary for HSF binding as part of the ABA-dependent drought response pathway.
References, PMID: 22662107

23. Transcription of Os03g0381500 gene in response to drought
Inputs: Os03g0381500 gene (LOC4332980)
Outputs: Os03g0381500 transcript (LOC_Os03g26490) (RNA)
Location: nucleoplasm
Heat stress transcription factor A7 (HSFA7 or HSFA6B in UniProt), encoded by Os01g0571300 acts as a regulator of 35 genes including this gene. These genes were identified as direct targets of HSFA7 through gene network analysis and share the saimilar cis elements, ABRE, necessary for HSF binding as part of the ABA-dependent drought response pathway.
References, PMID: 22662107

24. Transcription of Os03g0623100 gene in response to drought
Inputs: Os03g0623100 gene (LOC4333479)
Outputs: Os03g0623100 transcript (LOC_Os03g42520) (RNA)
Location: nucleoplasm
Heat stress transcription factor A7 (HSFA7 or HSFA6B in UniProt), encoded by Os01g0571300 acts as a regulator of 35 genes including this gene. These genes were identified as direct targets of HSFA7 through gene network analysis and share the saimilar cis elements, ABRE, necessary for HSF binding as part of the ABA-dependent drought response pathway.
References, PMID: 22662107

25. Transcription of Os03g0723400 gene in response to drought
Inputs: Os03g0723400 gene (LOC4333949)
Outputs: Os03g0723400 transcript (LOC_Os03g51350) (RNA)
Location: nucleoplasm
Heat stress transcription factor A7 (HSFA7 or HSFA6B in UniProt), encoded by Os01g0571300 acts as a regulator of 35 genes including this gene. These genes were identified as direct targets of HSFA7 through gene network analysis and share the saimilar cis elements, ABRE, necessary for HSF binding as part of the ABA-dependent drought response pathway.
References, PMID: 22662107

26. Transcription of Os04g0386700 gene in response to drought
Inputs: Os04g0386700 gene (LOC4335656)
Outputs: Os04g0386700 transcript (LOC_Os04g31710) (RNA)
Location: nucleoplasm
Heat stress transcription factor A7 (HSFA7 or HSFA6B in UniProt), encoded by Os01g0571300 acts as a regulator of 35 genes including this gene. These genes were identified as direct targets of HSFA7 through gene network analysis and share the saimilar cis elements, ABRE, necessary for HSF binding as part of the ABA-dependent drought response pathway.
References, PMID: 22662107

27. Transcription of Os07g0675200 gene in response to drought
Inputs: Os07g0675200 gene (LOC_Os07g47840)
Outputs: Os07g0675200 transcript (LOC_Os07g47840) (RNA)
Location: nucleoplasm
Heat stress transcription factor A7 (HSFA7 or HSFA6B in UniProt), encoded by Os01g0571300 acts as a regulator of 35 genes including this gene. These genes were identified as direct targets of HSFA7 through gene network analysis and share the saimilar cis elements, ABRE, necessary for HSF binding as part of the ABA-dependent drought response pathway.
References, PMID: 22662107

28. Transcription of Os09g0127700 gene in response to drought
Inputs: Os09g0127700 gene (LOC4346439)
Outputs: Os09g0127700 transcript (
LOC_Os09g04100) (RNA)
Location: nucleoplasm
Heat stress transcription factor A7 (HSFA7 or HSFA6B in UniProt), encoded by Os01g0571300 acts as a regulator of 35 genes including this gene. These genes were identified as direct targets of HSFA7 through gene network analysis and share the saimilar cis elements, ABRE, necessary for HSF binding as part of the ABA-dependent drought response pathway.
References, PMID: 22662107

29. Transcription of Os10g0505900 gene in response to drought
Inputs: Os10g0505900 gene (LOC4349062)
Outputs: Os10g0505900 transcript (LOC_Os10g36180) (RNA)
Location: nucleoplasm
Heat stress transcription factor A7 (HSFA7 or HSFA6B in UniProt), encoded by Os01g0571300 acts as a regulator of 35 genes including this gene. These genes were identified as direct targets of HSFA7 through gene network analysis and share the saimilar cis elements, ABRE, necessary for HSF binding as part of the ABA-dependent drought response pathway.
References, PMID: 22662107

30. Transcription of Os10g0548100 gene in response to drought
Inputs: Os10g0548100 gene (LOC4349298)
Outputs: Os10g0548100 transcript (LOC_Os10g40040) (RNA)
Location: nucleoplasm
Heat stress transcription factor A7 (HSFA7 or HSFA6B in UniProt), encoded by Os01g0571300 acts as a regulator of 35 genes including this gene. These genes were identified as direct targets of HSFA7 through gene network analysis and share the saimilar cis elements, ABRE, necessary for HSF binding as part of the ABA-dependent drought response pathway.
References, PMID: 22662107

31. Transcription of Os11g0533400 gene in response to drought
Inputs: Os11g0533400 gene (LOC9270608)
Outputs: Os11g0533400 transcript (RNA)
Location: nucleoplasm
Heat stress transcription factor A7 (HSFA7 or HSFA6B in UniProt), encoded by Os01g0571300 acts as a regulator of 35 genes including this gene. These genes were identified as direct targets of HSFA7 through gene network analysis and share the saimilar cis elements, ABRE, necessary for HSF binding as part of the ABA-dependent drought response pathway.
References, PMID: 22662107

32. Transcription of OsC3H10 gene in response to drought
Inputs: OsC3H10 gene (LOC4327885)
Outputs: OsC3H10 transcript (Os01T0738400) (RNA)
Location: nucleoplasm
Heat stress transcription factor A7 (HSFA7 or HSFA6B in UniProt), encoded by Os01g0571300 acts as a regulator of 35 genes including this gene. These genes were identified as direct targets of HSFA7 through gene network analysis and share the saimilar cis elements, ABRE, necessary for HSF binding as part of the ABA-dependent drought response pathway.
References, PMID: 22662107

33. Transcription of Oxidoreductase gene in response to drought
Inputs: Oxidoreductase gene (LOC4337759)
Outputs: Oxidoreductase transcript (Os05T0140800) (RNA)
Location: nucleoplasm
Heat stress transcription factor A7 (HSFA7 or HSFA6B in UniProt), encoded by Os01g0571300 acts as a regulator of 35 genes including this gene. These genes were identified as direct targets of HSFA7 through gene network analysis and share the saimilar cis elements, ABRE, necessary for HSF binding as part of the ABA-dependent drought response pathway.
References, PMID: 22662107

34. Transcription of PARP3 gene in response to drought
Inputs: PARP3 gene (LOC4329546)
Outputs: PARP3 transcript (Os02T0530600) (RNA)
Location: nucleoplasm
Heat stress transcription factor A7 (HSFA7 or HSFA6B in UniProt), encoded by Os01g0571300 acts as a regulator of 35 genes including this gene. These genes were identified as direct targets of HSFA7 through gene network analysis and share the saimilar cis elements, ABRE, necessary for HSF binding as part of the ABA-dependent drought response pathway.
References, PMID: 22662107

35. Transcription of PDHE1-A gene in response to drought
Inputs: PDHE1-A gene (LOC4340640)
Outputs: PDHE1-A transcript (Os06T0246500) (RNA)
Location: nucleoplasm
Heat stress transcription factor A7 (HSFA7 or HSFA6B in UniProt), encoded by Os01g0571300 acts as a regulator of 35 genes including this gene. These genes were identified as direct targets of HSFA7 through gene network analysis and share the saimilar cis elements, ABRE, necessary for HSF binding as part of the ABA-dependent drought response pathway.
References, PMID: 22662107

36. Transcription of Os05g0468800 in response to drought
Inputs: LOC4339065 (DNA)
Outputs: Phosphatidylethanolamine-binding protein transcript (Os05T0468800) (RNA)
Location: nucleoplasm
Heat stress transcription factor A7 (HSFA7 or HSFA6B in UniProt), encoded by Os01g0571300 acts as a regulator of 35 genes including this gene. These genes were identified as direct targets of HSFA7 through gene network analysis and share the saimilar cis elements, ABRE, necessary for HSF binding as part of the ABA-dependent drought response pathway.
References, PMID: 22662107

37. Transcription of Retrotransposon gene in response to drought
Inputs: Retrotransposon gene (LOC4351546)
Outputs: Retrotransposon transcript (LOC_Os12g06010) (RNA)
Location: nucleoplasm
Heat stress transcription factor A7 (HSFA7 or HSFA6B in UniProt), encoded by Os01g0571300 acts as a regulator of 35 genes including this gene. These genes were identified as direct targets of HSFA7 through gene network analysis and share the saimilar cis elements, ABRE, necessary for HSF binding as part of the ABA-dependent drought response pathway.
References, PMID: 22662107

Members (sub-pathways included) (97): 
LOC_Os09g04100, BZIP23, BZIP46, CPK13, CPK5, HSFA6B, LOC107277999, LOC4323923, LOC4326351, LOC4326596, LOC4326740, LOC4327545, LOC4327885, LOC4328263, LOC4328369, LOC4329546, LOC4332980, LOC4333479, LOC4333703, LOC4333949, LOC4335656, LOC4335678, LOC4336949, LOC4337759, LOC4338603, LOC4339065, LOC4339887, LOC4340033, LOC4340640, LOC4340902, LOC4340952, LOC4345793, LOC4346439, LOC4348196, LOC4349062, LOC4349298, LOC4350448, LOC4350452, LOC4351546, LOC9270608, LOC_Os01g61210, LOC_Os02g13330, LOC_Os02g26470, LOC_Os03g20650, LOC_Os03g21650, LOC_Os03g26490, LOC_Os03g42520, LOC_Os03g51350, LOC_Os04g31710, LOC_Os07g47840, LOC_Os10g36180, LOC_Os10g40040, LOC_Os12g06010, Os01T0225600, Os01T0571300, Os01T0633400, Os01T0728700, Os01T0738400, Os01T0805400, Os01g0846300, Os02T0158900, Os02T0530600, Os02g0245800, Os03T0674300, Os03g0297600, Os04T0390700, Os04T0610600, Os04g0574700, Os05T0140800, Os05T0373900, Os05T0468800, Os05g0489700, Os06T0110200, Os06T0134800, Os06T0246500, Os06T0324400, Os06T0341300, Os07g0686100, Os08T0467500, Os09g0456200, Os10T0177200, Os11T0451700, Os11T0454000, PP2C30, PP2C50, PP2C53, PP2C68, PYL10, PYL5, PYL9, SAPK10, SAPK8, SAPK9, UPI0001C7C4DA, UPI0001C7D931, UPI0001C7EA56, transcript